REF6 regulon
Arabidopsis thaliana, ATRM (Arabidopsis Transcriptional Regulatory Map)

Regulator gene: AT3G48430, relative of early flowering 6

Activated targets (1):
- TCH4 (AT5G57560), Xyloglucan endotransglucosylase/hydrolase family protein: PMID 18467490

Repressed targets (1):
- FLC (AT5G10140), K-box region and MADS-box transcription factor family protein: PMID 18390846, 15377760
